Organism: Homo sapiens
Source: OmniPath, locational category of intercellular communication

Members (17267):
1. ITIH3, ITIH4, ITIH5, ITK, ITM2A, ITM2B, ITM2C, ITPA, ITPK1, ITPKA, ITPKB, ITPKC, ITPR1, ITPR2, ITPR3, ITPRID2, ITPRIP, ITPRIPL1, ITPRIPL2, ITSN1, ITSN2, IVD, IVL, IVNS1ABP, IWS1, IYD, IZUMO1, IZUMO2, IZUMO3, IZUMO4, InSet4-G, JADE1, JADE2, JADE3, JAG1, JAG2, JAGN1, JAK1, JAK2, JAK3, JAKMIP1, JAKMIP2, JAKMIP3, JAM2, JAM3, JAML, JARID2, JAZF1, JCAD, JDP2
2. JHY, JKAMP, JMJD1C, JMJD4, JMJD6, JMJD7, JMJD8, JMY, JOSD1, JOSD2, JPH1, JPH2, JPH3, JPH4, JPT1, JPT2, JRK, JRKL, JSRP1, JTB, JUN, JUNB, JUND, JUP, KALRN, KANK1, KANK2, KANK3, KANK4, KANSL1, KANSL1L, KANSL2, KANSL3, KARS1, KASH5, KAT14, KAT2A, KAT2B, KAT5, KAT6A, KAT6B, KAT7, KAT8, KATNA1, KATNAL1, KATNAL2, KATNB1, KATNBL1, KATNIP, KAZN
3. KBTBD12, KBTBD13, KBTBD2, KBTBD3, KBTBD4, KBTBD6, KBTBD7, KBTBD8, KCMF1, KCNA1, KCNA2, KCNA3, KCNA5, KCNA6, KCNAB1, KCNAB2, KCNAB3, KCNB1, KCNB2, KCNC1, KCNC2, KCNC3, KCNC4, KCND1, KCND2, KCND3, KCNE1, KCNE2, KCNE3, KCNE4, KCNF1, KCNG1, KCNG3, KCNG4, KCNH1, KCNH2, KCNH5, KCNIP1, KCNIP2, KCNIP3, KCNIP4, KCNJ10, KCNJ11, KCNJ12, KCNJ15, KCNJ18, KCNJ4, KCNJ5-AS1, KCNJ6, KCNJ8
4. KCNK1, KCNK12, KCNK13, KCNK16, KCNK2, KCNK4, KCNK5, KCNK6, KCNK9, KCNMB3, KCNMB4, KCNN1, KCNN2, KCNN3, KCNN4, KCNQ1, KCNQ2, KCNQ3, KCNQ4, KCNQ5, KCNRG, KCNS1, KCNS2, KCNS3, KCNT2, KCTD1, KCTD10, KCTD11, KCTD12, KCTD13, KCTD14, KCTD15, KCTD16, KCTD17, KCTD18, KCTD19, KCTD2, KCTD20, KCTD21, KCTD3, KCTD4, KCTD5, KCTD6, KCTD7, KCTD8, KCTD9, KDELR1, KDELR2, KDELR3, KDF1
5. KDM1A, KDM1B, KDM2A, KDM2B, KDM3A, KDM3B, KDM4A, KDM4B, KDM4C, KDM4D, KDM4E, KDM4F, KDM5A, KDM5B, KDM5C, KDM5D, KDM6A, KDM6B, KDM7A, KDM8, KDR, KDSR, KEAP1, KEL, KERA, KGD4, KHDC1, KHDC1L, KHDC3L, KHDC4, KHDRBS1, KHDRBS2, KHDRBS3, KHK, KHNYN, KHSRP, KIAA0040, KIAA0232, KIAA0319, KIAA0319L, KIAA0408, KIAA0513, KIAA0586, KIAA0753, KIAA0825, KIAA0930, KIAA1143, KIAA1191, KIAA1210, KIAA1217
6. KIAA1328, KIAA1549, KIAA1549L, KIAA1586, KIAA1614, KIAA1671, KIAA1755, KIAA1958, KIAA2013, KICS2, KIDINS220, KIF11, KIF12, KIF13A, KIF13B, KIF14, KIF15, KIF16B, KIF17, KIF18A, KIF18B, KIF19, KIF1A, KIF1B, KIF1C, KIF20A, KIF20B, KIF21A, KIF21B, KIF22, KIF23, KIF24, KIF25, KIF25-AS1, KIF26A, KIF26B, KIF27, KIF28P, KIF2A, KIF2B, KIF2C, KIF3A, KIF3B, KIF3C, KIF4A, KIF4B, KIF5A, KIF5B, KIF5C, KIF6
7. KIF7, KIF9, KIFAP3, KIFBP, KIFC1, KIFC2, KIFC3, KIN, KIR2DL4, KIR3DL2, KIR3DL3, KIR3DS1, KIRREL1, KIRREL2, KIRREL3, KIRREL3-AS3, KISS1, KISS1R, KIT, KITLG, KIZ, KL, KLB, KLC1, KLC2, KLC3, KLC4, KLF1, KLF10, KLF11, KLF12, KLF13, KLF14, KLF15, KLF16, KLF17, KLF18, KLF2, KLF3, KLF4, KLF5, KLF6, KLF7, KLF8, KLF9, KLHDC1, KLHDC10, KLHDC2, KLHDC3, KLHDC4
8. KLHDC7B, KLHDC8A, KLHDC8B, KLHDC9, KLHL1, KLHL10, KLHL11, KLHL12, KLHL13, KLHL14, KLHL15, KLHL17, KLHL18, KLHL2, KLHL20, KLHL21, KLHL22, KLHL23, KLHL24, KLHL25, KLHL26, KLHL28, KLHL29, KLHL3, KLHL30, KLHL31, KLHL32, KLHL33, KLHL34, KLHL35, KLHL36, KLHL38, KLHL4, KLHL40, KLHL41, KLHL42, KLHL5, KLHL6, KLHL7, KLHL8, KLHL9, KLK1, KLK10, KLK11, KLK12, KLK13, KLK14, KLK15, KLK2, KLK3
9. KLK4, KLK5, KLK6, KLK7, KLK8, KLK9, KLKP1, KLLN, KLRB1, KLRC1, KLRC2, KLRC3, KLRC4, KLRD1, KLRF1, KLRG1, KLRK1, KMO, KMT2A, KMT2B, KMT2C, KMT2D, KMT2E, KMT5A, KMT5B, KMT5C, KNCN, KNDC1, KNG1, KNL1, KNOP1, KNSTRN, KNTC1, KPLCE, KPNA1, KPNA2, KPNA3, KPNA4, KPNA5, KPNA6, KPNA7, KPNB1, KPRP, KPTN, KRAS, KRBA1, KRBA2, KRBOX4, KRBOX5, KRCC1
10. KREMEN1, KREMEN2, KRI1, KRIT1, KRR1, KRT1, KRT10, KRT12, KRT13, KRT14, KRT15, KRT16, KRT17, KRT18, KRT19, KRT2, KRT20, KRT222, KRT23, KRT24, KRT25, KRT26, KRT27, KRT28, KRT3, KRT31, KRT32, KRT33A, KRT33B, KRT34, KRT35, KRT36, KRT37, KRT38, KRT39, KRT4, KRT40, KRT5, KRT6A, KRT6B, KRT6C, KRT7, KRT71, KRT72, KRT73, KRT74, KRT75, KRT76, KRT77, KRT78
11. KRT79, KRT8, KRT80, KRT81, KRT82, KRT83, KRT84, KRT85, KRT86, KRT87P, KRT9, KRTAP1-1, KRTAP1-3, KRTAP1-4, KRTAP1-5, KRTAP10-1, KRTAP10-10, KRTAP10-11, KRTAP10-12, KRTAP10-2, KRTAP10-3, KRTAP10-4, KRTAP10-5, KRTAP10-6, KRTAP10-7, KRTAP10-8, KRTAP10-9, KRTAP11-1, KRTAP12-1, KRTAP12-2, KRTAP12-3, KRTAP12-4, KRTAP13-1, KRTAP13-2, KRTAP13-3, KRTAP13-4, KRTAP15-1, KRTAP16-1, KRTAP17-1, KRTAP19-1, KRTAP19-2, KRTAP19-3, KRTAP19-4, KRTAP19-5, KRTAP19-6, KRTAP19-7, KRTAP19-8, KRTAP2-1, KRTAP2-2, KRTAP2-3
12. KRTAP2-4, KRTAP20-1, KRTAP20-2, KRTAP20-3, KRTAP20-4, KRTAP21-1, KRTAP21-2, KRTAP21-3, KRTAP22-1, KRTAP22-2, KRTAP23-1, KRTAP24-1, KRTAP25-1, KRTAP26-1, KRTAP27-1, KRTAP29-1, KRTAP3-1, KRTAP3-2, KRTAP3-3, KRTAP4-1, KRTAP4-11, KRTAP4-12, KRTAP4-16, KRTAP4-2, KRTAP4-3, KRTAP4-4, KRTAP4-5, KRTAP4-6, KRTAP4-7, KRTAP4-8, KRTAP4-9, KRTAP5-1, KRTAP5-10, KRTAP5-11, KRTAP5-2, KRTAP5-3, KRTAP5-4, KRTAP5-5, KRTAP5-6, KRTAP5-7, KRTAP5-8, KRTAP5-9, KRTAP6-1, KRTAP6-2, KRTAP6-3, KRTAP7-1, KRTAP8-1, KRTAP9-1, KRTAP9-2, KRTAP9-3
13. KRTAP9-4, KRTAP9-6, KRTAP9-7, KRTAP9-8, KRTAP9-9, KRTCAP2, KRTCAP3, KRTDAP, KSR1, KSR2, KTI12, KTN1, KXD1, KY, KYAT1, KYAT3, KYNU, L1CAM, L1RE1, L1TD1, L2HGDH, L3HYPDH, L3MBTL1, L3MBTL2, L3MBTL3, L3MBTL4, LACC1, LACRT, LACTB, LACTB2, LAD1, LAG3, LAGE3, LAIR1, LALBA, LAMA3, LAMA4, LAMA5, LAMB1, LAMB2, LAMB3, LAMC1, LAMC2, LAMP1, LAMP2, LAMP3, LAMP5, LAMTOR1, LAMTOR2, LAMTOR3
14. LAMTOR4, LAMTOR5, LANCL1, LANCL2, LAP3, LAPTM4A, LAPTM4B, LAPTM5, LARGE1, LARGE2, LARP1, LARP1B, LARP4, LARP4B, LARP6, LARP7, LARS1, LARS2, LAS1L, LAS2, LASP1, LAT, LAT2, LATS1, LATS2, LAX1, LAYN, LBH, LBHD1, LBP, LBR, LBX1, LBX2, LCA5, LCA5L, LCAT, LCE1A, LCE1B, LCE1C, LCE1D, LCE1E, LCE1F, LCE2A, LCE2B, LCE2C, LCE2D, LCE3A, LCE3B, LCE3C, LCE3D
15. LCE3E, LCE4A, LCE5A, LCK, LCLAT1, LCMT1, LCMT2, LCN2, LCOR, LCORL, LCP1, LCP2, LCTL, LDAF1, LDAH, LDB1, LDB2, LDB3, LDHA, LDHAL6A, LDHAL6B, LDHB, LDHC, LDHD, LDLR, LDLRAD1, LDLRAD4, LDLRAP1, LDOC1, LECT2, LEF1, LEFTY2, LEG1, LELP1, LEMD1, LEMD2, LEMD3, LENEP, LENG1, LENG8, LENG9, LEO1, LEP, LEPR, LEPROT, LEPROTL1, LETM1, LETM2, LETMD1, LEUTX
16. LFNG, LGALS1, LGALS12, LGALS13, LGALS14, LGALS2, LGALS3, LGALS3BP, LGALS4, LGALS7B, LGALS8, LGALS9, LGALS9B, LGALS9C, LGALSL, LGI1, LGI3, LGMN, LGR4, LGR5, LGR6, LGSN, LHB, LHCGR, LHFPL2, LHFPL3, LHFPL4, LHPP, LHX1, LHX2, LHX3, LHX4, LHX5, LHX6, LHX8, LHX9, LIAS, LIAT1, LIF, LIFR, LIG1, LIG3, LIG4, LILRA1, LILRA3, LILRA4, LILRA5, LILRB1, LILRB2, LILRB3
17. LILRB4, LILRB5, LIMA1, LIMCH1, LIMD1, LIMD2, LIME1, LIMK1, LIMK2, LIMS1, LIMS2, LIMS3, LIN28A, LIN28B, LIN37, LIN52, LIN54, LIN7A, LIN7B, LIN7C, LIN9, LINC-PINT, LINC00313, LINC00482, LINC00526, LINC00574, LINC00612, LINC01547, LINC01554, LINC02693, LINC02875, LINC02908, LINC02913, LINC02914, LINC02915, LINC03040, LINC03122, LINGO1, LINGO2, LINS1, LIPA, LIPC, LIPE, LIPF, LIPG, LIPH, LIPM, LIPT1, LIPT2, LITAF
18. LITAFD, LIX1, LIX1L, LLGL1, LLGL2, LLPH, LMAN1, LMAN1L, LMAN2, LMAN2L, LMBR1, LMBR1L, LMBRD1, LMBRD2, LMCD1, LMF1, LMF2, LMLN, LMNA, LMNB1, LMNB2, LMNTD1, LMNTD2, LMO1, LMO2, LMO3, LMO4, LMO7, LMOD1, LMOD2, LMOD3, LMTK2, LMTK3, LMX1A, LMX1B, LNP1, LNPEP, LNPK, LNX1, LNX2, LONP1, LONP2, LONRF1, LONRF2, LONRF3, LORICRIN, LOX, LOXHD1, LOXL1, LOXL2
19. LOXL3, LOXL4, LPA, LPAR1, LPAR2, LPAR3, LPAR4, LPAR6, LPCAT1, LPCAT2, LPCAT3, LPCAT4, LPGAT1, LPIN1, LPIN2, LPIN3, LPL, LPO, LPP, LPXN, LRAT, LRATD1, LRATD2, LRBA, LRCH1, LRCH2, LRCH3, LRCH4, LRFN2, LRG1, LRGUK, LRIF1, LRIG1, LRIG2, LRIG3, LRIT1, LRIT3, LRP1, LRP10, LRP11, LRP12, LRP1B, LRP2, LRP2BP, LRP4, LRP5, LRP5L, LRP6, LRP8, LRPAP1
20. LRPPRC, LRR1, LRRC1, LRRC10, LRRC14, LRRC15, LRRC18, LRRC19, LRRC2, LRRC20, LRRC23, LRRC24, LRRC25, LRRC26, LRRC27, LRRC28, LRRC3, LRRC30, LRRC31, LRRC32, LRRC34, LRRC36, LRRC37B, LRRC39, LRRC4, LRRC40, LRRC41, LRRC42, LRRC45, LRRC46, LRRC47, LRRC49, LRRC4B, LRRC4C, LRRC51, LRRC56, LRRC57, LRRC58, LRRC59, LRRC61, LRRC63, LRRC69, LRRC7, LRRC71, LRRC73, LRRC74A, LRRC75A, LRRC8A, LRRC8B, LRRC8C
21. LRRC8D, LRRC8E, LRRC9, LRRCC1, LRRD1, LRRFIP1, LRRFIP2, LRRIQ1, LRRIQ3, LRRIQ4, LRRK1, LRRK2, LRRN3, LRRN4, LRRN4CL, LRRTM1, LRRTM3, LRRTM4, LRSAM1, LRTM1, LRWD1, LSAMP, LSG1, LSM1, LSM10, LSM11, LSM12, LSM14A, LSM14B, LSM2, LSM3, LSM4, LSM5, LSM6, LSM7, LSM8, LSMEM1, LSP1, LSR, LSS, LST1, LTA, LTA4H, LTB, LTB4R2, LTBP1, LTBP2, LTBP3, LTBP4, LTBR
22. LTC4S, LTF, LTK, LTN1, LTO1, LTV1, LUC7L, LUC7L2, LUC7L3, LUM, LURAP1, LURAP1L, LUZP1, LUZP2, LUZP4, LVRN, LXN, LY6G5B, LY6G6C, LY6G6D, LY6G6F, LY6K, LY86, LY9, LY96, LYAR, LYL1, LYN, LYNX1, LYPD3, LYPD4, LYPD5, LYPD6, LYPLA1, LYPLA2, LYPLAL1, LYRM1, LYRM2, LYRM4, LYRM7, LYRM9, LYSET, LYSMD1, LYSMD2, LYSMD3, LYST, LYZ, LYZL4, LYZL6, LZIC
23. LZTFL1, LZTR1, LZTS1, LZTS2, LZTS3, M1AP, M6PR, MAB21L1, MAB21L2, MAB21L3, MAB21L4, MACC1, MACF1, MACIR, MACO1, MACROD1, MACROD2, MACROH2A1, MACROH2A2, MAD1L1, MAD2L1, MAD2L1BP, MAD2L2, MADCAM1, MADD, MAEA, MAEL, MAF, MAF1, MAFA, MAFB, MAFF, MAFG, MAFIP, MAFK, MAG, MAGEA1, MAGEA10, MAGEA11, MAGEA12, MAGEA13P, MAGEA2B, MAGEA3, MAGEA4, MAGEA6, MAGEA8, MAGEA9B, MAGEB1, MAGEB10, MAGEB16
24. MAGEB17, MAGEB18, MAGEB2, MAGEB3, MAGEB4, MAGEB5, MAGEB6, MAGEB6B, MAGEC1, MAGEC2, MAGEC3, MAGED1, MAGED2, MAGED4, MAGEE1, MAGEE2, MAGEF1, MAGEH1, MAGEL2, MAGI1, MAGI2, MAGI3, MAGIX, MAGOH, MAGOHB, MAGT1, MAIP1, MAJIN, MAK, MAK16, MAL, MAL2, MALL, MALRD1, MALSU1, MALT1, MAMDC2, MAMDC4, MAML1, MAML2, MAML3, MAMLD1, MAMSTR, MAN1A1, MAN1A2, MAN1B1, MAN1C1, MAN2A1, MAN2A2, MAN2B1
25. MAN2B2, MAN2C1, MANBA, MANBAL, MANEA, MANEAL, MANF, MANSC1, MAOA, MAOB, MAP10, MAP1A, MAP1B, MAP1LC3A, MAP1LC3B, MAP1LC3B2, MAP1LC3C, MAP1S, MAP2, MAP2K1, MAP2K2, MAP2K3, MAP2K4, MAP2K5, MAP2K6, MAP2K7, MAP3K1, MAP3K10, MAP3K11, MAP3K12, MAP3K13, MAP3K14, MAP3K15, MAP3K19, MAP3K2, MAP3K20, MAP3K21, MAP3K3, MAP3K4, MAP3K5, MAP3K6, MAP3K7, MAP3K7CL, MAP3K8, MAP3K9, MAP4, MAP4K1, MAP4K2, MAP4K3, MAP4K4
26. MAP4K5, MAP6, MAP6D1, MAP7, MAP7D1, MAP7D2, MAP7D3, MAP9, MAPDA, MAPK1, MAPK10, MAPK11, MAPK12, MAPK13, MAPK14, MAPK15, MAPK1IP1L, MAPK3, MAPK4, MAPK6, MAPK7, MAPK8, MAPK8IP1, MAPK8IP2, MAPK8IP3, MAPK9, MAPKAP1, MAPKAPK2, MAPKAPK3, MAPKAPK5, MAPKBP1, MAPRE1, MAPRE2, MAPRE3, MAPT, MARCHF1, MARCHF10, MARCHF11, MARCHF2, MARCHF3, MARCHF4, MARCHF5, MARCHF6, MARCHF6-DT, MARCHF7, MARCHF8, MARCHF9, MARCKS, MARCKSL1, MARCO
27. MARCOL, MARF1, MARK1, MARK2, MARK3, MARK4, MARS1, MARS2, MARVELD1, MARVELD2, MARVELD3, MAS1, MAS1L, MASP1, MAST1, MAST2, MAST3, MAST4, MASTL, MAT1A, MAT2A, MAT2B, MATCAP1, MATCAP2, MATK, MATN3, MATR3, MAU2, MAVS, MAX, MAZ, MB, MB21D2, MBD1, MBD2, MBD3, MBD3L1, MBD3L2, MBD3L2B, MBD3L3, MBD3L4, MBD3L5, MBD4, MBD5, MBD6, MBIP, MBL2, MBLAC1, MBLAC2, MBNL1
28. MBNL2, MBNL3, MBOAT1, MBOAT2, MBOAT4, MBOAT7, MBP, MBTD1, MBTPS1, MBTPS2, MC1R, MC2R, MC3R, MC4R, MC5R, MCAT, MCC, MCCC1, MCCC2, MCCD1, MCEE, MCEMP1, MCF2, MCF2L, MCF2L2, MCFD2, MCIDAS, MCL1, MCM10, MCM2, MCM3, MCM3AP, MCM4, MCM5, MCM6, MCM7, MCM8, MCM9, MCMBP, MCMDC2, MCOLN1, MCOLN2, MCOLN3, MCPH1, MCRIP1, MCRIP2, MCRS1, MCTP1, MCTP2, MCTS1
29. MCTS2, MCU, MCUB, MCUR1, MDC1, MDFI, MDFIC, MDFIC2, MDGA1, MDH1, MDH1B, MDH2, MDK, MDM1, MDM2, MDM4, MDN1, MDP1, ME1, ME2, ME3, MEA1, MEAF6, MEAK7, MECOM, MECP2, MECR, MED1, MED10, MED11, MED12, MED12L, MED13, MED13L, MED14, MED15, MED16, MED17, MED18, MED19, MED20, MED21, MED22, MED23, MED24, MED25, MED26, MED27, MED28, MED29
30. MED30, MED31, MED4, MED6, MED7, MED8, MED9, MEDAG, MEF2A, MEF2B, MEF2C, MEF2D, MEFV, MEGF6, MEGF8, MEI4, MEIG1, MEIKIN, MEIOB, MEIOC, MEIOSIN, MEIS1, MEIS2, MEIS3, MEIS3P1, MEIS3P2, MELK, MELTF, MEMO1, MEN1, MEOX1, MEOX2, MEP1B, MEPCE, MEPE, MERTK, MESD, MESP1, MESP2, MEST, MET, METAP1, METAP1D, METAP2, METRN, METTL1, METTL13, METTL14, METTL15, METTL16
31. METTL17, METTL18, METTL21A, METTL21C, METTL22, METTL23, METTL25, METTL25B, METTL26, METTL27, METTL2A, METTL2B, METTL3, METTL4, METTL5, METTL6, METTL8, METTL9, MEX3A, MEX3B, MEX3C, MEX3D, MFAP1, MFAP3, MFAP3L, MFF, MFGE8, MFHAS1, MFI, MFN1, MFN2, MFNG, MFSD1, MFSD10, MFSD11, MFSD12, MFSD13A, MFSD14A, MFSD14B, MFSD2A, MFSD3, MFSD6, MFSD8, MFSD9, MGA, MGAM, MGARP, MGAT1, MGAT2, MGAT3
32. MGAT4A, MGAT4B, MGAT4C, MGAT4D, MGAT5, MGAT5B, MGLL, MGME1, MGMT, MGRN1, MGST1, MGST2, MGST3, MIA2, MIA3, MIB1, MIB2, MICA, MICAL1, MICAL2, MICAL3, MICALL1, MICALL2, MICB, MICOS10, MICOS13, MICU1, MICU2, MICU3, MID1, MID1IP1, MID2, MIDEAS, MIDN, MIEF1, MIEF2, MIEN1, MIER1, MIER2, MIER3, MIF, MIF4GD, MIGA1, MIGA2, MIIP, MINAR1, MINAR2, MINDY1, MINDY2, MINDY3
33. MINDY4, MINK1, MINPP1, MIOS, MIOX, MIPEP, MIPOL1, MIR155HG, MIR1915HG, MIR9-1HG, MIS12, MIS18A, MIS18BP1, MISFA, MISP, MISP3, MITD1, MITF, MIX23, MIXL1, MKI67, MKKS, MKLN1, MKNK1, MKNK2, MKRN1, MKRN2, MKRN3, MKRN9P, MKS1, MKX, MLANA, MLC1, MLDHR, MLEC, MLF1, MLF2, MLH1, MLH3, MLIP, MLKL, MLLT1, MLLT10, MLLT11, MLLT3, MLLT6, MLNR, MLPH, MLST8, MLX
34. MLXIP, MLXIPL, MLYCD, MMAA, MMAB, MMACHC, MMADHC, MMD, MMD2, MME, MMGT1, MMP1, MMP10, MMP11, MMP12, MMP14, MMP15, MMP16, MMP19, MMP2, MMP23B, MMP24, MMP25, MMP27, MMP28, MMP3, MMP7, MMP8, MMP9, MMRN1, MMRN2, MMS19, MMS22L, MMTAG2, MMUT, MN1, MNAT1, MND1, MNDA, MNS1, MNT, MNX1, MOAP1, MOB1A, MOB1B, MOB2, MOB3A, MOB3B, MOB3C, MOB4
35. MOBP, MOCOS, MOCS1, MOCS2, MOCS3, MOG, MOGAT1, MOGAT2, MOGAT3, MOGS, MOK, MON1A, MON1B, MON2, MORC1, MORC2, MORC3, MORC4, MORF4L1, MORF4L2, MORN1, MORN2, MORN3, MORN4, MORN5, MOS, MOSMO, MOSPD1, MOSPD2, MOSPD3, MOV10, MOV10L1, MOXD1, MOXD2P, MPC1, MPC1L, MPC2, MPDU1, MPDZ, MPEG1, MPG, MPHOSPH10, MPHOSPH6, MPHOSPH8, MPHOSPH9, MPI, MPIG6B, MPL, MPLKIP, MPND
36. MPO, MPP1, MPP2, MPP3, MPP4, MPP7, MPPE1, MPPED2, MPRIP, MPST, MPV17, MPV17L, MPV17L2, MPZ, MPZL1, MPZL2, MR1, MRAP, MRAP2, MRAS, MRC1, MRC2, MRE11, MREG, MRFAP1, MRFAP1L1, MRGBP, MRGPRF, MRGPRG-AS1, MRI1, MRLN, MRM1, MRM2, MRM3, MRNIP, MRO, MROH1, MROH2A, MROH2B, MROH5, MROH6, MROH7, MROH8, MRPL1, MRPL10, MRPL11, MRPL12, MRPL13, MRPL14, MRPL15
37. MRPL16, MRPL17, MRPL18, MRPL19, MRPL2, MRPL20, MRPL21, MRPL22, MRPL23, MRPL24, MRPL27, MRPL28, MRPL3, MRPL30, MRPL32, MRPL33, MRPL34, MRPL35, MRPL36, MRPL37, MRPL38, MRPL39, MRPL4, MRPL40, MRPL41, MRPL42, MRPL43, MRPL44, MRPL45, MRPL46, MRPL47, MRPL48, MRPL49, MRPL50, MRPL51, MRPL52, MRPL53, MRPL54, MRPL55, MRPL57, MRPL58, MRPL9, MRPS10, MRPS11, MRPS12, MRPS14, MRPS15, MRPS16, MRPS17, MRPS18A
38. MRPS18B, MRPS18C, MRPS2, MRPS21, MRPS22, MRPS23, MRPS24, MRPS25, MRPS26, MRPS27, MRPS28, MRPS30, MRPS31, MRPS33, MRPS34, MRPS35, MRPS5, MRPS6, MRPS7, MRPS9, MRRF, MRS2, MRTFA, MRTFB, MRTO4, MS4A1, MS4A14, MS4A2, MS4A3, MS4A4A, MS4A6A, MS4A6E, MS4A7, MSANTD1, MSANTD2, MSANTD3, MSANTD4, MSC, MSGN1, MSH2, MSH3, MSH4, MSH5, MSH6, MSI1, MSI2, MSL1, MSL2, MSL3, MSL3B
39. MSLN, MSMB, MSMO1, MSMP, MSN, MSR1, MSRA, MSRB1, MSRB2, MSRB3, MSS51, MST1R, MSTN, MSTO1, MSX1, MSX2, MT-ATP6, MT-ATP8, MT-CO1, MT-CO2, MT-CO3, MT-CYB, MT-ND1, MT-ND2, MT-ND3, MT-ND4, MT-ND4L, MT-ND5, MT-ND6, MT-RNR1, MT-RNR2, MT1A, MT1B, MT1DP, MT1E, MT1F, MT1G, MT1H, MT1HL1, MT1L, MT1M, MT1X, MT2A, MT3, MT4, MTA1, MTA2, MTA3, MTAP, MTARC1
40. MTARC2, MTBP, MTCH1, MTCH2, MTCL1, MTCL2, MTCL3, MTCP1, MTDH, MTERF1, MTERF2, MTERF3, MTERF4, MTF1, MTF2, MTFMT, MTFP1, MTFR1, MTFR1L, MTFR2, MTG1, MTG2, MTHFD1, MTHFD1L, MTHFD2, MTHFD2L, MTHFR, MTHFS, MTHFSD, MTIF2, MTIF3, MTLN, MTM1, MTMR1, MTMR10, MTMR11, MTMR12, MTMR14, MTMR2, MTMR3, MTMR4, MTMR6, MTMR7, MTMR8, MTMR9, MTNAP1, MTNR1A, MTNR1B, MTO1, MTOR
41. MTPAP, MTPN, MTR, MTRES1, MTREX, MTRF1, MTRF1L, MTRFR, MTRNR2L1, MTRNR2L10, MTRNR2L11, MTRNR2L12, MTRNR2L13, MTRNR2L2, MTRNR2L3, MTRNR2L4, MTRNR2L5, MTRNR2L6, MTRNR2L7, MTRNR2L8, MTRNR2L9, MTRR, MTSS1, MTSS2, MTTP, MTURN, MTUS1, MTUS2, MTX1, MTX2, MTX3, MUC1, MUC12, MUC13, MUC15, MUC16, MUC17, MUC19, MUC2, MUC20, MUC21, MUC3A, MUC3B, MUC4, MUC5AC, MUC5B, MUC6, MUC7, MUCL1, MUCL3
42. MUL1, MUS81, MUSTN1, MUTYH, MVB12A, MVB12B, MVD, MVK, MVP, MX1, MX2, MXD1, MXD3, MXD4, MXI1, MXRA7, MXRA8, MYADM, MYADML2, MYB, MYBBP1A, MYBL1, MYBL2, MYBPC1, MYBPC2, MYBPC3, MYBPH, MYBPHL, MYC, MYCBP, MYCBP2, MYCBPAP, MYCL, MYCLP1, MYCN, MYCNOS, MYCT1, MYD88, MYDGF, MYEF2, MYEOV, MYF5, MYF6, MYG1, MYH1, MYH10, MYH11, MYH13, MYH14, MYH15
43. MYH16, MYH2, MYH3, MYH4, MYH6, MYH7, MYH7B, MYH8, MYH9, MYL1, MYL10, MYL11, MYL12A, MYL12B, MYL2, MYL3, MYL4, MYL5, MYL6, MYL6B, MYL7, MYL9, MYLIP, MYLK, MYLK2, MYLK3, MYLK4, MYMK, MYMX, MYNN, MYO10, MYO15A, MYO15B, MYO16, MYO18A, MYO18B, MYO19, MYO1A, MYO1B, MYO1C, MYO1D, MYO1E, MYO1F, MYO1G, MYO1H, MYO3A, MYO3B, MYO5A, MYO5B, MYO5C
44. MYO6, MYO7A, MYO7B, MYO9A, MYO9B, MYOC, MYOCD, MYOD1, MYOF, MYOG, MYOM1, MYOM2, MYOM3, MYORG, MYOT, MYOZ1, MYOZ2, MYOZ3, MYPN, MYPOP, MYRF, MYRFL, MYRIP, MYSM1, MYT1, MYT1L, MYZAP, MZB1, MZF1, MZT1, MZT2A, MZT2B, Mgu, N4BP1, N4BP2, N4BP2L2, N4BP3, NAA10, NAA11, NAA15, NAA16, NAA20, NAA25, NAA30, NAA35, NAA38, NAA40, NAA50, NAA60, NAA80
45. NAAA, NAALAD2, NAALADL1, NAALADL2, NAB1, NAB2, NABP1, NABP2, NACA, NACA2, NACA4P, NACAD, NACC1, NACC2, NADK, NADK2, NADSYN1, NAE1, NAF1, NAGA, NAGK, NAGLU, NAGPA, NAGS, NAIF1, NAIP, NALCN, NAMPT, NANOG, NANOGNB, NANOGP1, NANOGP8, NANOS1, NANOS2, NANOS3, NANP, NANS, NAP1L1, NAP1L2, NAP1L3, NAP1L4, NAP1L5, NAP1L6P, NAPA, NAPB, NAPEPLD, NAPG, NAPRT, NAPSA, NARF
46. NARS1, NARS2, NASP, NAT1, NAT10, NAT14, NAT16, NAT2, NAT8, NAT8B, NAT8L, NAT9, NATD1, NAV1, NAV2, NAV3, NAXD, NAXE, NBAS, NBDY, NBEA, NBEAL1, NBEAL2, NBL1, NBN, NBPF1, NBPF10, NBPF11, NBPF12, NBPF14, NBPF15, NBPF19, NBPF20, NBPF26, NBPF3, NBPF4, NBPF5P, NBPF6, NBPF7P, NBPF8, NBPF9, NBR1, NCALD, NCAM1, NCAM2, NCAN, NCAPD2, NCAPD3, NCAPG, NCAPG2
47. NCAPH, NCAPH2, NCBP1, NCBP2, NCBP2AS2, NCBP3, NCCRP1, NCDN, NCEH1, NCF1, NCF1B, NCF1C, NCF2, NCF4, NCK1, NCK2, NCKAP1, NCKAP1L, NCKAP5, NCKAP5L, NCKIPSD, NCL, NCLN, NCOA1, NCOA2, NCOA3, NCOA4, NCOA5, NCOA6, NCOA7, NCOR1, NCOR1P1, NCOR2, NCR1, NCS1, NCSTN, NDC1, NDC80, NDE1, NDEL1, NDFIP1, NDFIP2, NDN, NDNF, NDOR1, NDP, NDRG1, NDRG2, NDRG3, NDRG4
48. NDST1, NDST2, NDST3, NDST4, NDUFA1, NDUFA10, NDUFA11, NDUFA12, NDUFA13, NDUFA2, NDUFA3, NDUFA4, NDUFA4L2, NDUFA5, NDUFA6, NDUFA7, NDUFA8, NDUFA9, NDUFAB1, NDUFAF1, NDUFAF2, NDUFAF3, NDUFAF4, NDUFAF5, NDUFAF6, NDUFAF7, NDUFAF8, NDUFB1, NDUFB10, NDUFB11, NDUFB2, NDUFB3, NDUFB4, NDUFB5, NDUFB6, NDUFB7, NDUFB8, NDUFB9, NDUFC1, NDUFC2, NDUFC2-KCTD14, NDUFS1, NDUFS2, NDUFS3, NDUFS4, NDUFS5, NDUFS6, NDUFS7, NDUFS8, NDUFV1
49. NDUFV2, NDUFV3, NEB, NEBL, NECAB1, NECAB2, NECAB3, NECAP1, NECAP2, NECTIN2, NECTIN3, NECTIN4, NEDD1, NEDD4, NEDD4L, NEDD8, NEDD9, NEFH, NEFL, NEFM, NEGR1, NEIL1, NEIL2, NEIL3, NEK1, NEK10, NEK11, NEK2, NEK3, NEK4, NEK5, NEK6, NEK7, NEK8, NEK9, NELFA, NELFB, NELFCD, NELFE, NELL1, NELL2, NEMF, NEMP1, NEMP2, NENF, NEO1, NEPRO, NES, NET1, NETO1
50. NETO2, NEU1, NEU2, NEU3, NEU4, NEURL1, NEURL1B, NEURL2, NEURL3, NEURL4, NEUROD1, NEUROD2, NEUROD4, NEUROD6, NEUROG1, NEUROG2, NEUROG3, NEXMIF, NEXN, NF1, NF2, NFAM1, NFASC, NFAT5, NFATC1, NFATC2, NFATC2IP, NFATC3, NFATC4, NFE2, NFE2L1, NFE2L2, NFE2L3, NFE4, NFIA, NFIB, NFIC, NFIL3, NFILZ, NFIX, NFKB1, NFKB2, NFKBIA, NFKBIB, NFKBID, NFKBIE, NFKBIL1, NFKBIZ, NFRKB, NFS1
51. NFU1, NFX1, NFXL1, NFYA, NFYB, NFYC, NGB, NGDN, NGEF, NGF, NGFR, NGLY1, NGRN, NHEJ1, NHERF1, NHERF2, NHERF4, NHLH1, NHLH2, NHLRC1, NHLRC2, NHLRC3, NHLRC4, NHP2, NHS, NHSL1, NHSL2, NHSL3, NIBAN1, NIBAN2, NIBAN3, NICN1, NICOL1, NIF3L1, NIFK, NIM1K, NIN, NINJ2, NINL, NIP7, NIPA1, NIPA2, NIPAL1, NIPAL3, NIPBL, NIPSNAP1, NIPSNAP2, NIPSNAP3A, NIPSNAP3B, NISCH
52. NIT1, NIT2, NKAP, NKAPD1, NKAPL, NKD1, NKD2, NKG7, NKIRAS1, NKIRAS2, NKRF, NKTR, NKX1-1, NKX1-2, NKX2-1, NKX2-2, NKX2-3, NKX2-4, NKX2-5, NKX2-6, NKX2-8, NKX3-1, NKX3-2, NKX6-1, NKX6-2, NKX6-3, NLE1, NLGN1, NLGN2, NLGN3, NLGN4X, NLK, NLN, NLRC3, NLRC4, NLRC5, NLRP1, NLRP10, NLRP11, NLRP12, NLRP13, NLRP14, NLRP2, NLRP2B, NLRP3, NLRP4, NLRP5, NLRP6, NLRP7, NLRP8
53. NLRP9, NLRX1, NMB, NMBR, NMD3, NME1, NME2, NME2P1, NME3, NME4, NME5, NME6, NME7, NME8, NME9, NMES1, NMI, NMNAT1, NMNAT2, NMNAT3, NMRAL1, NMRK1, NMRK2, NMT1, NMT2, NMUR1, NMUR2, NNAT, NNMT, NNT, NOA1, NOB1, NOBOX, NOC2L, NOC3L, NOC4L, NOCT, NOD1, NOD2, NODAL, NOG, NOL10, NOL11, NOL12, NOL3, NOL4, NOL4L, NOL6, NOL7, NOL8
54. NOL9, NOLC1, NOM1, NOMO1, NOMO2, NOMO3, NONO, NOP10, NOP14, NOP16, NOP2, NOP53, NOP56, NOP58, NOP9, NOPCHAP1, NOS1, NOS1AP, NOS2, NOS3, NOSIP, NOSTRIN, NOTCH1, NOTCH2, NOTCH2NLA, NOTCH3, NOTCH4, NOTO, NOTUM, NOVA1, NOVA2, NOX1, NOX3, NOX4, NOX5, NOXA1, NOXO1, NOXRED1, NPAP1, NPAS1, NPAS2, NPAS3, NPAS4, NPAT, NPC1, NPC1L1, NPC2, NPDC1, NPEPL1, NPEPPS
55. NPEPPSL1, NPFF, NPFFR2, NPHP1, NPHP3, NPHP4, NPHS1, NPHS2, NPIPA1, NPIPA7, NPIPB13, NPIPB2, NPIPB3, NPL, NPLOC4, NPM1, NPM2, NPM3, NPNT, NPPA, NPPB, NPPC, NPR1, NPR2, NPR3, NPRL2, NPRL3, NPSR1, NPTN, NPTX1, NPTX2, NPTXR, NPY, NPY1R, NPY2R, NPY5R, NQO1, NQO2, NR0B1, NR0B2, NR1D1, NR1D2, NR1H2, NR1H3, NR1H4, NR1I2, NR1I3, NR2C1, NR2C2, NR2C2AP
56. NR2E1, NR2E3, NR2F1, NR2F2, NR2F6, NR3C1, NR3C2, NR4A1, NR4A2, NR4A3, NR5A1, NR5A2, NR6A1, NRAC, NRAP, NRARP, NRAS, NRBF2, NRBP1, NRBP2, NRDC, NRDE2, NREP, NRF1, NRG1, NRG2, NRG3, NRGN, NRIP1, NRIP2, NRIP3, NRK, NRL, NRM, NRP1, NRP2, NRROS, NRSN1, NRSN2, NRTN, NRXN1, NRXN2, NRXN3, NSA2, NSD1, NSD2, NSD3, NSDHL, NSF, NSFL1C
57. NSG1, NSG2, NSL1, NSMAF, NSMCE1, NSMCE2, NSMCE3, NSMCE4A, NSMF, NSRP1, NSUN2, NSUN3, NSUN4, NSUN5, NSUN6, NSUN7, NT5C, NT5C1A, NT5C1B, NT5C2, NT5C3A, NT5C3B, NT5DC1, NT5DC2, NT5DC3, NT5E, NT5M, NTAN1, NTAQ1, NTF3, NTF4, NTHL1, NTM, NTMT1, NTMT2, NTN1, NTN3, NTNG2, NTPCR, NTRK1, NTRK2, NTRK3, NTS, NTSR1, NUAK1, NUAK2, NUB1, NUBP1, NUBP2, NUBPL
58. NUCB1, NUCB2, NUCKS1, NUDC, NUDCD1, NUDCD2, NUDCD3, NUDT1, NUDT10, NUDT11, NUDT12, NUDT13, NUDT14, NUDT15, NUDT16, NUDT16L1, NUDT17, NUDT18, NUDT19, NUDT2, NUDT21, NUDT22, NUDT3, NUDT4, NUDT4B, NUDT5, NUDT6, NUDT7, NUDT8, NUDT9, NUF2, NUFIP1, NUFIP2, NUGGC, NUMA1, NUMB, NUMBL, NUP107, NUP133, NUP153, NUP155, NUP160, NUP188, NUP205, NUP210, NUP210L, NUP214, NUP35, NUP37, NUP42
59. NUP43, NUP50, NUP54, NUP58, NUP62, NUP62CL, NUP85, NUP88, NUP93, NUP98, NUPR1, NUPR2, NUS1, NUSAP1, NUTF2, NUTM1, NUTM2F, NVL, NWD1, NXF1, NXF2B, NXF3, NXF5, NXN, NXNL1, NXPE2, NXPE3, NXPH2, NXT1, NXT2, NYAP1, NYAP2, NYNRIN, NYX, OAF, OARD1, OAS1, OAS2, OAS3, OASL, OAT, OAZ1, OAZ2, OAZ3, OBI1, OBSCN, OBSL1, OC90, OCA2, OCC1
60. OCEL1, OCIAD1, OCIAD2, OCLN, OCM, OCM2, OCRL, ODAD1, ODAD2, ODAD3, ODAD4, ODAM, ODC1, ODF1, ODF2, ODF2L, ODR4, OFCC1, OFD1, OGA, OGDH, OGDHL, OGFOD1, OGFOD2, OGFOD3, OGFR, OGFRL1, OGG1, OGN, OGT, OIP5, OIT3, OLA1, OLAH, OLFM1, OLFM2, OLFM3, OLFM4, OLFML2A, OLFML3, OLIG1, OLIG2, OLIG3, OLR1, OMA1, OMD, OMP, ONECUT1, ONECUT2, ONECUT3
61. OOEP, OOSP2, OPA1, OPA3, OPALIN, OPCML, OPHN1, OPLAH, OPN1SW, OPN3, OPN4, OPN5, OPRD1, OPRK1, OPRL1, OPRM1, OPTN, OR13C2, OR13C3, OR13C4, OR13C5, OR13C7, OR13C8, OR13C9, OR13D1, OR2A4, OR2AT4, OR2C1, OR2S2, OR51E2, OR5H6, OR6B2, OR6B3, OR6C6, OR8A1, ORAI1, ORAI2, ORAI3, ORC1, ORC2, ORC3, ORC4, ORC5, ORC6, ORM1, ORM2, ORMDL1, ORMDL2, ORMDL3, OS9
62. OSBP, OSBP2, OSBPL10, OSBPL11, OSBPL1A, OSBPL2, OSBPL3, OSBPL5, OSBPL6, OSBPL7, OSBPL8, OSBPL9, OSCAR, OSCP1, OSER1, OSGEP, OSGEPL1, OSGIN1, OSGIN2, OSM, OSMR, OSR1, OSR2, OST4, OSTC, OSTF1, OSTM1, OTC, OTOF, OTOG, OTP, OTUB1, OTUB2, OTUD1, OTUD3, OTUD4, OTUD5, OTUD6A, OTUD6B, OTUD7A, OTUD7B, OTULIN, OTULINL, OTX1, OTX2, OVCA2, OVGP1, OVOL1, OVOL2, OVOL3
63. OXA1L, OXCT1, OXCT2, OXLD1, OXNAD1, OXR1, OXSM, OXSR1, OXT, OXTR, P2RX1, P2RX2, P2RX3, P2RX4, P2RX5, P2RX6, P2RX7, P2RY1, P2RY11, P2RY12, P2RY13, P2RY2, P2RY6, P2RY8, P3H1, P3H2, P3H3, P3H4, P4HA1, P4HA2, P4HA3, P4HB, P4HTM, PA2G4, PAAF1, PAAT, PABIR1, PABIR2, PABIR3, PABPC1, PABPC1L, PABPC1L2A, PABPC3, PABPC4, PABPC4L, PABPC5, PABPN1, PABPN1L, PACRG, PACRGL
64. PACS1, PACS2, PACSIN1, PACSIN2, PACSIN3, PADI1, PADI2, PADI3, PADI4, PADI6, PAF1, PAFAH1B1, PAFAH1B2, PAFAH1B3, PAFAH2, PAG1, PAGE1, PAGE2, PAGE3, PAGE4, PAGE5, PAGR1, PAH, PAICS, PAIP1, PAIP2, PAIP2B, PAK1, PAK1IP1, PAK2, PAK3, PAK4, PAK5, PAK6, PALB2, PALD1, PALLD, PALM, PALM2AKAP2, PALM3, PALMD, PALS1, PALS2, PAM, PAM16, PAN2, PAN3, PANK1, PANK2, PANK3
65. PANK4, PANO1, PANX1, PANX2, PANX3, PAOX, PAPLN, PAPOLA, PAPOLB, PAPOLG, PAPPA, PAPPA-AS1, PAPPA2, PAPSS1, PAPSS2, PAQR3, PAQR4, PAQR5, PAQR6, PAQR7, PAQR8, PARD3, PARD3B, PARD6A, PARD6B, PARD6G, PARG, PARK7, PARL, PARM1, PARN, PARP1, PARP10, PARP11, PARP12, PARP14, PARP15, PARP16, PARP2, PARP3, PARP4, PARP6, PARP8, PARP9, PARPBP, PARS2, PARVA, PARVB, PARVG, PASD1
66. PASK, PATE1, PATE4, PATJ, PATL1, PATL2, PATZ1, PAWR, PAX1, PAX2, PAX3, PAX4, PAX5, PAX6, PAX7, PAX8, PAX9, PAXBP1, PAXIP1, PAXX, PBDC1, PBK, PBLD, PBOV1, PBRM1, PBX1, PBX2, PBX3, PBX4, PBXIP1, PC, PCARE, PCBD1, PCBD2, PCBP1, PCBP2, PCBP3, PCBP4, PCCA, PCCB, PCDH1, PCDH10, PCDH15, PCDH17, PCDH18, PCDH19, PCDH20, PCDH7, PCDH9, PCDHA1
67. PCDHA10, PCDHA11, PCDHA12, PCDHA13, PCDHA2, PCDHA4, PCDHA6, PCDHA7, PCDHA8, PCDHAC1, PCDHAC2, PCDHB14, PCDHB15, PCDHB16, PCDHB2, PCDHB3, PCDHB7, PCDHGA11, PCDHGA12, PCDHGA3, PCDHGA4, PCDHGA5, PCDHGA7, PCDHGA8, PCDHGA9, PCDHGB1, PCDHGB2, PCDHGB3, PCDHGB4, PCDHGB5, PCDHGC3, PCDHGC4, PCDHGC5, PCED1A, PCED1B, PCF11, PCGF1, PCGF2, PCGF3, PCGF5, PCGF6, PCID2, PCIF1, PCK1, PCK2, PCLAF, PCLO, PCM1, PCMT1, PCMTD1
68. PCMTD2, PCNA, PCNP, PCNT, PCNX1, PCNX2, PCNX3, PCNX4, PCOLCE, PCOLCE2, PCOTH, PCP2, PCP4, PCP4L1, PCSK1, PCSK1N, PCSK2, PCSK4, PCSK5, PCSK6, PCSK7, PCSK9, PCTP, PCYOX1, PCYOX1L, PCYT1A, PCYT1B, PCYT2, PDAP1, PDC, PDCD1, PDCD10, PDCD11, PDCD1LG2, PDCD2, PDCD2L, PDCD4, PDCD5, PDCD6, PDCD6IP, PDCD7, PDCL, PDCL2, PDCL3, PDE10A, PDE11A, PDE12, PDE1A, PDE1B, PDE1C
69. PDE2A, PDE3A, PDE3B, PDE4A, PDE4B, PDE4C, PDE4D, PDE4DIP, PDE5A, PDE6A, PDE6B, PDE6C, PDE6D, PDE6G, PDE6H, PDE7A, PDE7B, PDE8A, PDE8B, PDE9A, PDF, PDGFA, PDGFB, PDGFC, PDGFD, PDGFRA, PDGFRB, PDGFRL, PDHA1, PDHA2, PDHB, PDHX, PDIA2, PDIA3, PDIA4, PDIA5, PDIA6, PDIK1L, PDILT, PDK1, PDK2, PDK3, PDK4, PDLIM1, PDLIM2, PDLIM3, PDLIM4, PDLIM5, PDLIM7, PDP1
70. PDP2, PDPK1, PDPK2P, PDPN, PDPR, PDRG1, PDS5A, PDS5B, PDSS1, PDSS2, PDX1, PDXDC1, PDXK, PDXP, PDYN, PDZD11, PDZD2, PDZD4, PDZD7, PDZD8, PDZD9, PDZK1, PDZK1IP1, PDZRN3, PDZRN4, PEA15, PEAK1, PEAK3, PEAR1, PEBP1, PEBP4, PECAM1, PECR, PEDS1, PEF1, PEG10, PEG3, PELI1, PELI2, PELI3, PELO, PELP1, PEMT, PENK, PEPD, PER1, PER2, PER3, PERM1, PERP
71. PES1, PET100, PET117, PEX1, PEX10, PEX11A, PEX11B, PEX11G, PEX12, PEX13, PEX14, PEX16, PEX19, PEX2, PEX26, PEX3, PEX39, PEX5, PEX5L, PEX6, PEX7, PF4, PF4V1, PFAS, PFDN1, PFDN2, PFDN4, PFDN5, PFDN6, PFKFB1, PFKFB2, PFKFB3, PFKFB4, PFKL, PFKM, PFKP, PFN1, PFN2, PFN3, PFN4, PGA3, PGA4, PGA5, PGAM1, PGAM2, PGAM4, PGAM5, PGAP1, PGAP2, PGAP3

Category: intracellular (part 3 of 5)